Reaction: H2O + Glycine-p-nitroanilide <-> Glycine + 4-Nitroaniline (SABIO-RK)

Bacillus sp.: D-stereospecific aminopeptidase (EC 3.4.11.19), dppa (C4TGC2). Source: Bacillus D-stereospecific metallo-amidohydrolase: active-site metal-ion substitution changes substrate specificity (PMID 19340926).
  H2O + Glycine-p-nitroanilide => 4-Nitroaniline + Glycine; cofactor Zn2+; rate law Michaelis-Menten; recombinant; pH 9, 37 °C; Km(Glycine-p-nitroanilide) 0.012 ± 0.0004 M, concentration(unknown compound) 0.0001 mg/ml, concentration(Glycine-p-nitroanilide) 0.0002 to 0.01 M, kcat/Km(Glycine-p-nitroanilide) 1100 M^-1 s^-1, kcat 13 ± 1 s^-1, specific enz. activity 0.0004333 ± 0.0001167 mol s^-1 g^-1
  H2O + Glycine-p-nitroanilide => 4-Nitroaniline + Glycine; cofactor Co2+; rate law Michaelis-Menten; recombinant; pH 9, 37 °C; concentration(Co2+) 0.001 M, kcat 1290 ± 20 s^-1, specific enz. activity 0.01733 ± 0.001167 mol s^-1 g^-1, Km(Glycine-p-nitroanilide) 0.0024 ± 4e-05 M, concentration(unknown compound) 0.0001 mg/ml, kcat/Km(Glycine-p-nitroanilide) 5.35e+05 M^-1 s^-1, concentration(Glycine-p-nitroanilide) 0.0002 to 0.01 M
Bacillus subtilis: bacterial leucyl aminopeptidase (EC 3.4.11.10), ywaD (P25152). Source: The ywad gene from Bacillus subtilis encodes a double-zinc aminopeptidase (PMID 15668014).
  Glycine-p-nitroanilide + H2O => 4-Nitroaniline + Glycine; recombinant; pH 8, 30 °C; kcat 7.2e-05 s^-1, concentration(Glycine-p-nitroanilide) 0.01 M